Curated chemical-gene interactions, Comparative Toxicogenomics Database
Organism: Rattus norvegicus

Interactions in context:
- UGT2B15 protein results in increased metabolism of the compound (PMID 7574722)

Effects on cell and tissue processes:
- the compound results in increased negative regulation of sodium ion transmembrane transport, in Ganglia, Spinal, Neurons, Cells, Cultured (PMID 31678597)
- the compound results in increased negative regulation of voltage-gated sodium channel activity, in Ganglia, Spinal, Neurons, Cells, Cultured (PMID 31678597)

Compound: terpinenol-4 (MeSH C034019)
